Pathway figure: Reported genetic modifications that significantly improve flux to and through the shikimate pathway in the respective context
Paper: Metabolic Engineering of the Shikimate Pathway for Production of Aromatics and Derived Compounds—Present and Future Strain Construction Strategies. Nils J. H. Averesch, et al. Front Bioeng Biotechnol. 2018;6:32. PMC5879953, Figure 2

Caption: Reported genetic modifications that significantly improve flux to and through the shikimate pathway in the respective context. Only feedback-resistant enzymes and overexpression targets are included, knockouts have not been respected. Highlighted in blue are yeast (in most cases S. cerevisiae) genes, green E. coli genes, orange C. glutamicum genes, and purple Z. mobilis genes. With the exception of aroL (applied in S. cerevisiae), tyrC (applied in E. coli) and aroGfbr (applied in C. glutamicum) the respective overexpression targets have not been applied outside their native organism. Major enzymes are indicted to the left of the linear part of the pathway; DAHPS, 3-deoxy-d-arabinoheptulosonate 7-phosphate (DAHP) synthase; DHQS, 3-dehydroquinate synthase; DHQ, 3-dehydroquinate dehydratase; SDH, shikimate 5-dehydrogenase; SK, shikimate kinase; EPSPS, 5-enolpyruvylshikimate 3-phosphate synthase; CS, chorismate synthase.
